Relations of Homo sapiens NEDD4 in PhosphoSitePlus, through Pathway Commons

NEDD4 has its phosphorylation controlled by SRC [PMID 25292214].